A lipid-related gene of Rattus norvegicus (LIPID MAPS Proteome Database).

EC Number: 1.14.13.70
Summary: gene amplification is detected in some endometrial carcinomas [RGD, Feb 2006]
Catalytic Activity: A 14-alpha-methylsteroid + 3 O(2) + 3 NADPH = a Delta(14)-steroid + formate + 3 NADP(+) + 4 H(2)O.
Cofactor: Name=heme; Xref=ChEBI:CHEBI:30413; Evidence= ;
Function: Catalyzes C14-demethylation of lanosterol; it transforms lanosterol into 4,4'-dimethyl cholesta-8,14,24-triene-3-beta-ol.
Pathway: Steroid biosynthesis; zymosterol biosynthesis; zymosterol from lanosterol: step 1/6.
Similarity: Belongs to the cytochrome P450 family
Subcellular Location: Endoplasmic reticulum membrane {ECO:0000305}. Microsome membrane .
KEGG pathways: Cholesterol biosynthesis, squalene 2,3-epoxide => cholesterol; Metabolic pathways; Steroid biosynthesis
Reactome pathways: Activation of gene expression by SREBF (SREBP); Biological oxidations; Cholesterol biosynthesis; Cytochrome P450 - arranged by substrate type; Endogenous sterols; Metabolism; Metabolism of lipids and lipoproteins; Phase 1 - Functionalization of compounds; Regulation of cholesterol biosynthesis by SREBP (SREBF)
GO function: heme binding (IEA); iron ion binding (IEA); sterol 14-demethylase activity (IDA)
GO process: cholesterol biosynthetic process via 24,25-dihydrolanosterol (IDA); demethylation (IDA); regulation of cholesterol biosynthetic process (TAS)
GO component: endoplasmic reticulum (IEA); integral component of membrane (IEA); intracellular membrane-bounded organelle (IDA)
Domains: Cytochrome P450; Cytochrome P450, E-class, group IV; Cytochrome P450, conserved site

The entry described above is Cyp51, cytochrome P450, family 51 (Rattus norvegicus).